Antioxidant Effect of Tyr-Ala Extracted from Zein on INS-1 Cells and Type 2 Diabetes High-Fat-Diet-Induced Mice
Antioxidant Effect of Tyr-Ala Extracted from Zein on INS-1 Cells and Type 2 Diabetes High-Fat-Diet-Induced Mice. Jinghui Zhai, et al. Antioxidants (Basel). 2022 Jun;11(6):1111. PMC9219942, F1

Schematic experiments of the YA effect on diabetes in vitro and in vivo. In cell assays, YA treatment increased cell viability and decreased intracellular ROS accumulation and increased insulin secretion in INS-1 cells exposed to H2O2, human amylin, or high glucose stimulation, which was achieved by activating the PI3K/AKT signaling pathway. In in vivo experiments, T2DM model was established by feeding a high-fat diet daily for 10 weeks and injecting STZ for 3 days in the fourth week. In T2DM mice, YA administration for 6 weeks improved the mice’s health, increased insulin secretion levels, and decreased blood sugar levels. It also increased the expression of antioxidant enzymes and decreased the levels of TG and TC. (ROS: reactive oxygen species; InsR: insulin receptor; PIP2: phosphatidylinositol 4, 5-bisphosphate; PIP3: phosphatidylinositol-3, 4, 5-triphosphate; AKT: protein kinase A; PI3K: Phosphatidylinositol 3-kinase; YA: Tyr-Ala; STZ: streptozocin).
